Caption: Schematic illustration explaining the possible targeting and signalling mechanisms by which Lycium barbarum polysaccharides (LBPs) restore the impairment of cardiac contractility induced by miR‐1 overexpression. LBPs restored the reductions of CaM and cMLCK, target proteins affected by miR‐1, and their corresponding downstream proteins for myocardial contraction including CaMKII, cMyBP‐C and MLC2v. LBPs might perform cardioprotective effects by affecting key contractile proteins directly or other signalling pathway. CaM: calmodulin; cMLCK, cardiac specific myosin light chain kinase; CaMKII, calmodulin‐dependent protein kinase II; cMyBP‐C, myosin binding protein‐C; MLC2v, myosin regulatory light chain 2
Paper: Lycium barbarum polysaccharides restore adverse structural remodelling and cardiac contractile dysfunction induced by overexpression of microRNA‐1. Rong Zhang, et al. J Cell Mol Med. 2018 Oct;22(10):4830-4839. PMC6156239, F6
Pathway figure: Schematic illustration explaining the possible targeting and signalling mechanisms by which Lycium barbarum polysaccharides (LBPs) restore the impairment of cardiac contractility induced by miR‐1 overexpression
